# Atp1a1 (ATPase Na+/K+ transporting subunit alpha 1)

Organism: Rattus norvegicus
Source: PhosphoSitePlus regulatory sites

Modified sites with a known effect (5):
- Y10 phosphorylation: KGVGRDKyEPAAVSE | function: activity, induced; enzymatic activity, inhibited | PMID 10473631; 28344437
- S16 phosphorylation: KYEPAAVsEHGDKKS | function: protein degradation; molecular association, regulation; enzymatic activity, inhibited; intracellular localization; protein conformation; enzymatic activity, induced | protein binding: AP2A1 (induced); AP-2 alpha (induced) | PMID 10716725; 10933807; 12466249; 12759348; 14976217; 16338965; 16949583; 27605582
- S23 phosphorylation: SEHGDKKsKKAKKER | function: protein degradation; receptor internalization, induced; molecular association, regulation; enzymatic activity, inhibited; intracellular localization; protein conformation; enzymatic activity, induced | process: endocytosis, induced | protein binding: 14-3-3 beta (induced); AP2A1 (induced) | note: There may be other phoshorylation and ubiquitylation sites involved. | PMID 10933807; 12466249; 12482133; 12671055; 12759348; 15030374; 15722354; 17065225; 19286978; 27605582; 9890946
- Y542 phosphorylation: KDAFQNAyLELGGLG | function: enzymatic activity, induced | process: exocytosis, altered | protein binding: AP-2 alpha (disrupted) | PMID 11859087
- S943 phosphorylation: ICKTRRNsVFQQGMK | domain Cation_ATPase_C | function: activity, induced; molecular association, regulation; activity, inhibited | PMID 27013656; 36377055; 9435504

Protein type: EC 3.6.3.9; Hydrolase; Membrane protein, integral; Membrane protein, multi-pass; Transporter; Transporter, ion channel
UniProt: P06685
